Organism: Halobacterium salinarum (strain ATCC 700922 / JCM 11081 / NRC-1) (Halobacterium halobium)

Sub-pathway: L-tryptophan from chorismate
Step 1 of 5: Anthranilate synthase component 1 1, gene trpE1 (VNG_1647G), UniProt Q9HPG5, EC 4.1.3.27
  chorismate + L-glutamine = anthranilate + pyruvate + L-glutamate + H(+) [RHEA:21732]
  Cofactors: Mg(2+)
Step 1 of 5: Anthranilate synthase component 1 2, gene trpE2 (VNG_0384G), UniProt Q9HS66, EC 4.1.3.27
  chorismate + L-glutamine = anthranilate + pyruvate + L-glutamate + H(+) [RHEA:21732]
  Cofactors: Mg(2+)
Step 1 of 5: Anthranilate synthase component 2, gene trpG (VNG_1646G), UniProt Q9HPG6, EC 4.1.3.27
  chorismate + L-glutamine = anthranilate + pyruvate + L-glutamate + H(+) [RHEA:21732]
Step 2 of 5: Anthranilate phosphoribosyltransferase, gene trpD (VNG_1649G), UniProt Q9HPG3, EC 2.4.2.18
  N-(5-phospho-beta-D-ribosyl)anthranilate + diphosphate = 5-phospho-alpha-D-ribose 1-diphosphate + anthranilate [RHEA:11768]
  Cofactors: Mg(2+)
  Evidence for the pathway: by sequence model
Step 3 of 5: N-(5'-phosphoribosyl)anthranilate isomerase, gene trpF (VNG_1648G), UniProt Q9HPG4, EC 5.3.1.24
  N-(5-phospho-beta-D-ribosyl)anthranilate = 1-(2-carboxyphenylamino)-1-deoxy-D-ribulose 5-phosphate [RHEA:21540]
Step 4 of 5: Indole-3-glycerol phosphate synthase, gene trpC (VNG_0305G), UniProt Q9HSC1, EC 4.1.1.48
  1-(2-carboxyphenylamino)-1-deoxy-D-ribulose 5-phosphate + H(+) = (1S,2R)-1-C-(indol-3-yl)glycerol 3-phosphate + CO2 + H2O [RHEA:23476]
  Evidence for the pathway: by sequence model
Step 5 of 5: Tryptophan synthase alpha chain, gene trpA (VNG_0308G), UniProt Q9HSB9, EC 4.2.1.20
  (1S,2R)-1-C-(indol-3-yl)glycerol 3-phosphate + L-serine = D-glyceraldehyde 3-phosphate + L-tryptophan + H2O [RHEA:10532]
  Evidence for the pathway: by sequence model
Step 5 of 5: Tryptophan synthase beta chain, gene trpB (VNG_0307G), UniProt Q9HSC0, EC 4.2.1.20
  (1S,2R)-1-C-(indol-3-yl)glycerol 3-phosphate + L-serine = D-glyceraldehyde 3-phosphate + L-tryptophan + H2O [RHEA:10532]
  Cofactors: pyridoxal 5'-phosphate

Pathway: L-tryptophan biosynthesis (amino-acid biosynthesis) in Halobacterium salinarum (strain ATCC 700922 / JCM 11081 / NRC-1) (Halobacterium halobium).
